Organism: Mus musculus
Source: miRTarBase
Content: experimentally tested microRNA to target interactions; genes are those of the organism named

Weak evidence from HITS-CLIP聽, PMID 24038734 (1):
Slfn5

microRNA: hsa-miR-3909
